MNXR121943: reaction in the MetaNetX namespace

Reaction: pyrazole + a reduced two electron carrier = Acceptor + 2-pyrazoline
Not balanced or not checked.
Compounds:
- pyrazole (MNXM1106049; chebi:17241), C3H4N2, charge 0, SMILES C1=CNN=C1
- a reduced two electron carrier (MNXM36; metacycM:Donor-H2), H4*, charge 0, SMILES [H][*]([H])([H])[H]
- Acceptor (MNXM8975; keggC:C00028)
- 2-pyrazoline (MNXM9897; metacycM:2-PYRAZOLINE), C3H6N2, charge 0, SMILES C1=NNCC1

The same reaction in each source database:
- MetaCyc RXN-7441: 2-pyrazoline + an oxidized electron carrier => a reduced two electron carrier + pyrazole
- ModelSEED rxn41712: 2-pyrazoline + Acceptor = Pyrazole + Donor-H2
